Curated chemical-gene interactions, Comparative Toxicogenomics Database
Organism: Homo sapiens

Interactions in context:
- the compound inhibits the reaction [SLC22A2 protein results in increased uptake of 4-(4-dimethylaminostyryl)-1-methylpyridinium] (PMID 21599003)

Compound: cyromazine (MeSH C028704)
